Purine nucleotide biosynthesis in Haemophilus influenzae (strain PittEE)

Class: Purine metabolism

Regulator: HTH-type transcriptional repressor PurR, gene purR (CGSHiEE_05845), UniProt A5UCM9
  Function: Is the main repressor of the genes involved in the de novo synthesis of purine nucleotides, regulating purB, purC, purEK, purF, purHD, purL, purMN and guaBA expression. PurR is allosterically activated to bind its cognate DNA by binding the purine corepressors, hypoxanthine or guanine, thereby effecting transcription repression.
